Organism: Homo sapiens

Regulation collected from pathway and interaction resources:
- ESR1 (Estrogen receptor) regulates transcription of [this gene product] [HTRIdb; PMID 18414489]
- MYC (Myc proto-oncogene protein) regulates transcription of [this gene product] [HTRIdb; PMID 18414489]
- TP53 (Cellular tumor antigen p53) induces transcription of [this gene product] [ExTRI, NTNU.Curated; PMID 20388804]

Intercellular roles and location: intracellular

Target: YPEL3
Identifier: P61236
Protein name: Protein yippee-like 3